A drug

[Properties]
  Formula: C19H35N. C4H4O4
  Exact mass: 393.2879
  Mol weight: 393.56

[Efficacy]
  Vasodilator (coronary), Calcium channel blocker

[Pathways of the targets]
  Calcium signaling pathway (hsa04020)
  Cardiac muscle contraction (hsa04260)
  Adrenergic signaling in cardiomyocytes (hsa04261)
  Vascular smooth muscle contraction (hsa04270)

[Metabolism]
  Enzyme: CYP2D6

[Class]
  Cardiovascular agent
  DG01575  Calcium channel blocker
  DG01496  Calcium channel L type blocker
  Metabolizing enzyme substrate
  DG01644  CYP2D6 substrate

This drug is Perhexiline maleate (USAN).
KEGG drug D05442

[Classification]
  Anatomical Therapeutic Chemical (ATC) classification > C CARDIOVASCULAR SYSTEM > C08 CALCIUM CHANNEL BLOCKERS > C08E NON-SELECTIVE CALCIUM CHANNEL BLOCKERS > C08EX Other non-selective calcium channel blockers > C08EX02 Perhexiline
  Drug groups > Cardiovascular agent > DG01575  Calcium channel blocker > DG01496  Calcium channel L type blocker > DG00334  Perhexiline
  Drug groups > Metabolizing enzyme substrate > DG01644  CYP2D6 substrate > DG00334  Perhexiline
  Target-based classification of drugs > Ion channels > Voltage-gated ion channels > Calcium channels > CACNA1-L
  Target-based classification of drugs > Enzymes > Transferases (EC2) > Acyltransferases > CPT
  Drug metabolizing enzymes and transporters [br08309.html] > Drug metabolizing enzymes

[Comment]
  ATC code: C08EX02
  Chemical structure group: DG00334

[Cross-references]
  CAS: 6724-53-4
  PubChem: 47207112
  LigandBox: D05442
  NIKKAJI: J253.796F
